Reaction: adenosine(58) in tRNA (MNXM1090069) + S-adenosyl-L-methionine (MNXM1363767) = N(1)-methyladenosine(58) in tRNA (MNXM1090070) + S-adenosyl-L-homocysteine (MNXM1102167)
Not balanced or not checked.
Compounds:
- adenosine(58) in tRNA (MNXM1090069; rheaG:10365)
- S-adenosyl-L-methionine (MNXM1363767; chebi:59789), C15H23N6O5S, charge 1, SMILES C[S+](CC[C@H]([NH3+])C(=O)[O-])C[C@H]1O[C@@H](N2C=NC3=C2N=CN=C3N)[C@H](O)[C@@H]1O
- N(1)-methyladenosine(58) in tRNA (MNXM1090070; rheaG:10366)
- S-adenosyl-L-homocysteine (MNXM1102167; chebi:57856), C14H20N6O5S, charge 0, SMILES NC1=NC=NC2=C1N=CN2[C@@H]1O[C@H](CSCC[C@H]([NH3+])C(=O)[O-])[C@@H](O)[C@H]1O

The same reaction in each source database:
- Rhea: adenosine(58) in tRNA + S-adenosyl-L-methionine = N(1)-methyladenosine(58) in tRNA + S-adenosyl-L-homocysteine + H(+)

Names: tRNA (adenine(58)-N(1))-methyltransferase
EC numbers: 2.1.1.220 (tRNA (adenine(58)-N(1))-methyltransferase)
Source identifiers: Rhea 43152
MetaNetX MNXR168280
